Benzoates
Mus musculus, Comparative Toxicogenomics Database, MeSH D001565

Benzoates results in increased expression of protein:
- Cxcl2, Il1a (PMID 23178550)

Benzoates results in decreased expression of protein:
- Cxcl2 (PMID 23178550)

Benzoates analog results in decreased phosphorylation of protein:
- Stat5a (PMID 29472718)

Interactions in context:
- Benzoates analog inhibits the reaction [GH protein promotes the reaction [STAT5A protein binds to STAT5A protein]] (PMID 29472718)
- Benzoates analog inhibits the reaction [GH protein results in increased phosphorylation of STAT5A protein] (PMID 29472718)
- [INS1 protein co-treated with Benzoates] results in increased activity of GPD1 protein (PMID 2523799)
- Benzoates analog inhibits the reaction [IL3 protein results in increased activity of STAT5A protein] (PMID 29472718)
